MNXR131099: UDP-N-acetylmuramoylpentapeptide-lysine N(6)-alanyltransferase

Reaction: UDP-N-acetylmuramoyl-L-alanyl-D-glutamyl-L-ornithyl-D-alanyl-D-alanine + L-Alanyl-tRNA(Ala) = UDP-N-acetylmuramoyl-L-alanyl-D-glutamyl-N6-(L-alanyl)-L-ornithyl-D- alanyl-D-alanine + a tRNAAla
Not balanced or not checked.
EC numbers: 2.3.2.10 (UDP-N-acetylmuramoylpentapeptide-lysine N(6)-alanyltransferase)

The same reaction in each source database:
- SABIO-RK 12125: L-Alanyl-tRNA(Ala) + UDP-N-acetylmuramoyl-L-alanyl-D-glutamyl-L-ornithyl-D-alanyl-D-alanine = tRNA(Ala) + UDP-N-acetylmuramoyl-L-alanyl-D-glutamyl-N6-(L-alanyl)-L-ornithyl-D- alanyl-D-alanine
